Pathway figure: A model describing the reciprocal relationship between GAS and infected host cell
Paper: Induction of endoplasmic reticulum stress and unfolded protein response constitutes a pathogenic strategy of group A streptococcus. Moshe Baruch, et al. Front Cell Infect Microbiol. 2014;4:105. PMC4120759, F2

Caption: A model describing the reciprocal relationship between GAS and infected host cell. Upon adherence, GAS delivers the SLO and SLS toxins to the host cell. These toxins induce ER stress causing UPR, which in turn is responsible for the elevated transcription of asns gene through the PERK-eIF2-ATF4 pathway. The enhanced activity of ASNS leads to release of ASN to the culture medium which is sensed by GAS, resulting in reduced transcription of both SLO and SLS. In addition, GAS utilizes the released ASN to enhance its rate of proliferation. Both effects of host ASN on GAS can be inhibited by the addition of bacterial ASNase a widely used chemotherapeutic agent.
